Molybdopterin synthase sulfur carrier subunit (moaD, PA3917); also called MPT synthase subunit 1, Molybdenum cofactor biosynthesis protein D, Molybdopterin-converting factor small subunit, Molybdopterin-converting factor subunit 1, Sulfur carrier protein moaD

Organism: Pseudomonas aeruginosa PAO1
General function: Involved in Mo-molybdopterin cofactor biosynthetic process
Specific function: Involved in sulfur transfer in the conversion of molybdopterin precursor Z to molybdopterin

Reactions:
Cyclic pyranopterin monophosphate + Water + thiocarboxylated small subunit of molybdopterin synthase => 4 Hydrogen ion + 2 thiocarboxylated small subunit of molybdopterin synthase + Molybdopterin
Cyclic pyranopterin monophosphate + Copper + 2 MoaD Protein with thiocarboxylate => 5 Hydrogen ion + 2 MoaD Protein with carboxylate + Molybdopterin

Metabolites:
Adenosine monophosphate; Copper; Cyclic pyranopterin monophosphate; Hydrogen ion; Molybdopterin; NAD; NADH; Water

Gene Ontology:
Process: cellular metabolic process; coenzyme biosynthetic process; coenzyme metabolic process; cofactor metabolic process; metabolic process; Mo-molybdopterin cofactor biosynthetic process; sulfur metabolic process